Pathway figure: The biosynthetic route to pentacyclic triterpenes of betulinic, oleanolic and ursolic acids
Paper: Identification of key genes involved in the biosynthesis of triterpenic acids in the mint family. Zahra Aminfar, et al. Sci Rep. 2019;9:15826. PMC6825174, F1

Caption: The biosynthetic route to pentacyclic triterpenes of betulinic, oleanolic and ursolic acids. These compounds are synthesized via the mevalonic acid (MVA) and methylerythritol 4-phosphate (MEP) pathway. The MVA pathway enzymes are shown on the left and the MEP pathway enzymes on the right in a blue box. The enzymes that catalyze the various steps are indicated in ovals. Enzyme abbreviations: DXS, 1-deoxy-d-xylulose-5-phosphate synthase; DXR, 1-deoxy-d-xylulose-5-phosphate reductoisomerase; MCT, 2-C-methyl-d-erythritol 4-phosphate cytidylyltransferase; CMK, 4-(cytidine 5′-diphospho)-2-C-methyl-d-erythritol kinase; MDS, 2-C-methyl-d-erythritol 2,4-cyclodiphosphate synthase; HDS, 4-hydroxy-3-methylbut-2-enyl diphosphate synthase; HDR, 4-hydroxy-3-methylbut-2-enyl diphosphate reductase; HMGS, 3-hydroxy-3-methylglutaryl coenzyme A synthase; HMGR, 3-hydroxy-3-methylglutaryl coenzyme a reductase; MK, Mevalonate kinase; PMK, phosphomevalonate kinase; MDC, mevalonate-5-decarboxylase; IDI, isopentenyl-diphosphate isomerase; GPPS, geranyl diphosphate synthase; FDS, farnesyl pyrophosphate synthase; SQS, squalene synthase; SQE, squalene monooxygenase or epoxidase; OSCs, oxido squalene cyclases.
